An enzyme

[Reaction]
- (S)-lactate + O2 = acetate + CO2 + H2O

[Reactions in KEGG]
- (S)-Lactate + Oxygen <=> Acetate + CO2 + H2O (R00319)

[Substrates]
- (S)-lactate; O2

[Products]
- acetate; CO2; H2O

[Pathways]
- Pyruvate metabolism (map00620)
- Metabolic pathways (map01100)

The enzyme described above: lactate 2-monooxygenase
EC 1.13.12.4
Class: Oxidoreductases > Acting on single donors with incorporation of molecular oxygen (oxygenases) > With incorporation of one atom of oxygen (internal monooxygenases or internal mixed-function oxidases)
Systematic name: (S)-lactate:oxygen 2-oxidoreductase (decarboxylating)
Also called: lactate oxidative decarboxylase; lactate oxidase; lactic oxygenase; lactate oxygenase; lactic oxidase; L-lactate monooxygenase; lactate monooxygenase; L-lactate-2-monooxygenase

[Comment]
- A flavoprotein (FMN).

[Orthologs]
- lactate 2-monooxygenase (K00467)

[History]
- EC 1.13.12.4 created 1961 as EC 1.1.3.2, transferred 1972 to EC 1.13.12.4

[References]
- Hayaishi O and Sutton WB. Enzymatic oxygen fixation into acetate concomitant with the enzymatic decarboxylation of L-lactate. J Am Chem Soc 79:4809-4810 (1957)
- SUTTON WB. Mechanism of action and crystallization of lactic oxidative decarboxylase from Mycobacterium phlei. J Biol Chem 226:395-405 (1957) PMID:13428772
